hypochlorous acid (Homo sapiens): relations recorded in Recon X
These relations were computed from reaction records, so a cited paper may support only one of the underlying steps.

hypochlorous acid is produced from chloride [PMID 206633, 225142, 3032796, 7866270, 9348429, 10519157 and 12 more]; hydrogen peroxide [PMID 206633, 225142, 3032796, 7866270, 9348429, 10519157 and 12 more]; nitryl chloride [PMID 9450756].
hypochlorous acid is used to produce chloride [PMID 10753880]; hydrogen peroxide [PMID 10753880]; nitryl chloride [PMID 8702599, 8702710, 8790368, 8798498, 8823292, 9450756 and 4 more].
hypochlorous acid reacts with nitrite [PMID 8702599, 8702710, 8790368, 8798498, 8823292, 9450756 and 4 more].